PI3K signaling pathway
Phytochemicals and PI3K Inhibitors in Cancer—An Insight. Vasanti Suvarna, et al. Front Pharmacol. 2017;8:916. PMC5736021, F2

PI3K signaling pathway. Cytokine, growth factor (RKT), hormones and intergrins are prime extra-cellular signals, which tend to transmit via suited pathways to control various cellular processes, like autophagy, DNA repair, cell cycle, angiogenesis, motility, angiogenesis, and senescence. BAD, Bcl-2-associated death promoter; FOXO, Forkhead box protein O; GPCR, G protein coupled receptors; GSK3, Glycogen synthase kinase 3; JNK, c-Jun N-terminal kinases; LKB1, Liver kinase B1; MDM2, Mouse double minute 2 homolog; mTOR C1, Mammalian target of rapamycin complex 1; NF-κB, Nuclear factor kappa-light-chain-enhancer of activated B cells; PDK1, Pyruvate dehydrogenase lipoamide kinase isozyme 1; PI3K, Phosphatidylinositide 3-kinases; PIP3, Phosphatidylinositol (3,4,5)-triphosphate; RHEB, Ras homolog enriched in brain; RTK, Receptor tyrosine kinase; TCS1/2, Two-component signal transduction protein 1/2.

Text mining of the figure suggests these Homo sapiens genes: PDK1, MDM2, BAD, RHEB
